MNXR150495: reaction in the MetaNetX namespace

Reaction: diphosphate + a bacteriochlorophyll d = (2E,6E)-farnesyl diphosphate + H(+) + a 3-(1-hydroxyethyl) chlorophyllide d
Mass and charge balanced.
Compounds:
- diphosphate (MNXM11; chebi:33019), HO7P2, charge -3, SMILES [H]OP(=O)([O-])OP(=O)([O-])[O-]
- a bacteriochlorophyll d (MNXM730207; metacycM:CPD-9093), C48H54MgN4O4*3, charge -1, SMILES [*]CC1=C2C(=O)[CH-]C3=C2N2C1=CC1=N4C(=CC5=C(C(C)O)C(C)=C6C=C7[C@@H](C)[C@H](CCC(=O)OC/C=C(\C)CC/C=C(\C)CCC=C(C)C)C3=N7~[Mg]2~4N65)C(C)=C1CC([*])[*]
- (2E,6E)-farnesyl diphosphate (MNXM1363833; chebi:175763), C15H25O7P2, charge -3, SMILES CC(C)=CCC/C(C)=C/CC/C(C)=C/COP(=O)([O-])OP(=O)([O-])[O-]
- H(+) (MNXM1; mnx:PROTON), H, charge 1, SMILES [H+]
- a 3-(1-hydroxyethyl) chlorophyllide d (MNXM740731; metacycM:CPD-18866), C33H29MgN4O4*3, charge -2, SMILES [*]CC1=C2C(=O)[CH-]C3=C2N2C1=CC1=N4C(=CC5=C(C(C)O)C(C)=C6C=C7[C@@H](C)[C@H](CCC(=O)[O-])C3=N7~[Mg]2~4N65)C(C)=C1CC([*])[*]
EC numbers: 2.5.1.bl

The same reaction in each source database:
- MetaCyc RXN-17451: a 3-(1-hydroxyethyl) chlorophyllide d + (2E,6E)-farnesyl diphosphate + H+ => a bacteriochlorophyll d + diphosphate
